RHEA:23488: p-benzoquinone reductase (NADPH)

Enzyme classification: EC 1.6.5.6, p-benzoquinone reductase (NADPH)
Equation: 1,4-benzoquinone + NADPH + H(+) = hydroquinone + NADP(+)
Left side:
- 1,4-benzoquinone: CHEBI:16509; formula C6H4O2, charge 0; SMILES O=C1C=CC(=O)C=C1
- NADPH [NADPH(4−)]: CHEBI:57783; formula C21H26N7O17P3, charge -4; SMILES NC(=O)C1=CN([C@@H]2O[C@H](COP(=O)([O-])OP(=O)([O-])OC[C@H]3O[C@@H](n4cnc5c(N)ncnc54)[C@H](OP(=O)([O-])[O-])[C@@H]3O)[C@@H](O)[C@H]2O)C=CC1
- H(+) [hydron]: CHEBI:15378; formula H, charge 1; SMILES [H+]
Right side:
- hydroquinone: CHEBI:17594; formula C6H6O2, charge 0; SMILES Oc1ccc(O)cc1
- NADP(+) [NADP(3−)]: CHEBI:58349; formula C21H25N7O17P3, charge -3; SMILES NC(=O)c1ccc[n+]([C@@H]2O[C@H](COP(=O)([O-])OP(=O)([O-])OC[C@H]3O[C@@H](n4cnc5c(N)ncnc54)[C@H](OP(=O)([O-])[O-])[C@@H]3O)[C@@H](O)[C@H]2O)c1
Reaction SMILES (left to right): O=C1C=CC(=O)C=C1.NC(=O)C1=CN([C@@H]2O[C@H](COP(=O)([O-])OP(=O)([O-])OC[C@H]3O[C@@H](N4C=NC5=C4N=CN=C5N)[C@H](OP(=O)([O-])[O-])[C@@H]3O)[C@@H](O)[C@H]2O)C=CC1.[H+]>>OC1=CC=C(O)C=C1.NC(=O)C1=CC=C[N+]([C@@H]2O[C@H](COP(=O)([O-])OP(=O)([O-])OC[C@H]3O[C@@H](N4C=NC5=C4N=CN=C5N)[C@H](OP(=O)([O-])[O-])[C@@H]3O)[C@@H](O)[C@H]2O)=C1
Status: approved, chemically balanced.
Gene Ontology function: GO:0018541 p-benzoquinone reductase (NADPH) activity
Cross-references: MetaCyc 1.6.5.6-RXN; KEGG R05244
Specific form of: a quinone + NADPH + H(+) = a quinol + NADP(+) (RHEA:46164)

Enzymes curated in Swiss-Prot (1 proteins, 1 organisms):
- Pseudomonas sp. (strain WBC-3): pnpB, p-benzoquinone reductase (C1I202; experimental; PMID:19218392)

Literature: PMID:16348446
